RPL26P19 (Homo sapiens): relations recorded in Comparative Toxicogenomics Database

RPL26P19 is affected by chloropicrin [PMID 26352163].